Pathway figure: Tumor suppressors and oncogenes in the Wnt pathway
Paper: Wnt Signaling in Cancer. Paul Polakis. Cold Spring Harb Perspect Biol. 2012 May;4(5):a008052. PMC3331705, F1
Possible Homo sapiens genes, matched automatically to the figure's text: PORCN, TANK, APC, BCL9, LRP6, LRP5
Possible Mus musculus genes, matched automatically to the figure's text: Porcn, Tank, Apc, Bcl9, Lrp6, Lrp5

Caption: Tumor suppressors and oncogenes in the Wnt pathway. Diagram of a basic Wnt signaling pathway in which oncogenes are depicted in green and tumor suppressors in red.
